MNXR131964: phosphogluconate dehydrogenase (NADP(+)-dependent, decarboxylating)

Reaction: CO2 + D-ribulose 5-phosphate + Reduced nicotinamide 1,N6-ethenoadenine dinucleotide phosphate = Nicotinamide 1,N6-ethenoadenine dinucleotide phosphate + 6-phospho-D-gluconate
Not balanced or not checked.
Compounds:
- CO2 (MNXM13; chebi:16526), CO2, charge 0, SMILES O=C=O
- D-ribulose 5-phosphate (MNXM145; chebi:58121), C5H9O8P, charge -2, SMILES O=C(CO)[C@H](O)[C@H](O)COP(=O)([O-])[O-]
- Reduced nicotinamide 1,N6-ethenoadenine dinucleotide phosphate (MNXM165111; sabiorkM:28726)
- Nicotinamide 1,N6-ethenoadenine dinucleotide phosphate (MNXM165015; sabiorkM:20863)
- 6-phospho-D-gluconate (MNXM734080; chebi:58759), C6H10O10P, charge -3, SMILES O=C([O-])[C@H](O)[C@@H](O)[C@H](O)[C@H](O)COP(=O)([O-])[O-]
EC numbers: 1.1.1.44 (phosphogluconate dehydrogenase (NADP(+)-dependent, decarboxylating))

The same reaction in each source database:
- SABIO-RK 13344: 6-Phospho-D-gluconate + Nicotinamide 1,N6-ethenoadenine dinucleotide phosphate = H+ + CO2 + D-Ribulose 5-phosphate + Reduced nicotinamide 1,N6-ethenoadenine dinucleotide phosphate
